Enolase (gene ENO, UniProt A7H622, HMDBP13236); also called 2-phospho-D-glycerate hydro-lyase, 2-phosphoglycerate dehydratase

Organism: Campylobacter jejuni subsp. doylei 269.97
EC: 4.2.1.11
Specific function: Catalyzes the reversible conversion of 2-phosphoglycerate into phosphoenolpyruvate. It is essential for the degradation of carbohydrates via glycolysis.
Domains: Enolase_C (PF00113), Enolase_N (PF03952)

Pathways:
Biosynthesis of amino acids (map01230); Biosynthesis of secondary metabolites (map01110); Carbon metabolism (map01200); glycolysis; Glycolysis / Gluconeogenesis (map00010); Methane metabolism (map00680); Microbial metabolism in diverse environments (map01120); RNA degradation (map03018)

Gene Ontology:
Biological process: glycolysis
Cellular component: cell surface; extracellular region; phosphopyruvate hydratase complex
Molecular function: magnesium ion binding; phosphopyruvate hydratase activity